Pathway: dUMP biosynthesis
Organism: Mycobacterium bovis (strain BCG / Tokyo 172 / ATCC 35737 / TMC 1019)

Class: Pyrimidine metabolism

Sub-pathway: dUMP from dCTP
Step 1 of 1: dCTP deaminase, dUMP-forming, gene dcd (JTY_0331), UniProt C1AJZ9, EC 3.5.4.30
  dCTP + 2 H2O = dUMP + NH4(+) + diphosphate [RHEA:19205]
  Function: Bifunctional enzyme that catalyzes both the deamination of dCTP to dUTP and the hydrolysis of dUTP to dUMP without releasing the toxic dUTP intermediate.
  Evidence for the pathway: by sequence model

Sub-pathway: dUMP from dCTP (dUTP route)
Step 2 of 2: Deoxyuridine 5'-triphosphate nucleotidohydrolase, gene dut (JTY_2704), UniProt C1AFF6, EC 3.6.1.23
  dUTP + H2O = dUMP + diphosphate + H(+) [RHEA:10248]
  Cofactors: Mg(2+)
  Function: This enzyme is involved in nucleotide metabolism: it produces dUMP, the immediate precursor of thymidine nucleotides and it decreases the intracellular concentration of dUTP so that uracil cannot be incorporated into DNA.
  Evidence for the pathway: by sequence model
